3-phenylpropionate/cinnamic acid dioxygenase ferredoxin subunit (hcaC, b2540, UniProt P0ABW0); also called Digoxigenin ferredoxin subunit

Organism: Escherichia coli K-12 MG1655
General function: Involved in oxidoreductase activity
Specific function: Part of the multicomponent 3-phenylpropionate dioxygenase, that converts 3-phenylpropionic acid (PP) and cinnamic acid (CI) into 3-phenylpropionate-dihydrodiol (PP- dihydrodiol) and cinnamic acid-dihydrodiol (CI-dihydrodiol), respectively. This protein seems to be a 2Fe-2S ferredoxin

Reactions:
4-Chlorobiphenyl + Oxygen + NADH + Hydrogen ion <=> cis-2,3-Dihydro-2,3-dihydroxy-4'-chlorobiphenyl + NAD
4-Chlorobiphenyl + Oxygen + NADPH + Hydrogen ion <=> cis-2,3-Dihydro-2,3-dihydroxy-4'-chlorobiphenyl + NADP
Biphenyl + Oxygen + NADH + Hydrogen ion <=> cis-2,3-Dihydro-2,3-dihydroxybiphenyl + NAD
Biphenyl + Oxygen + NADPH + Hydrogen ion <=> cis-2,3-Dihydro-2,3-dihydroxybiphenyl + NADP

Metabolites:
Cinnamic acid; cis-3-(3-Carboxyethenyl)-3,5-cyclohexadiene-1,2-diol; Cis-3-(3-carboxyethyl)-3,5-cyclohexadiene-1,2-diol; cis-3-(Carboxy-ethyl)-3,5-cyclo-hexadiene-1,2-diol; Hydrocinnamic acid; Hydrogen ion; NAD; NADH; NADP; NADPH; Oxygen; trans-Cinnamic acid

Gene Ontology:
Function: 2 iron, 2 sulfur cluster binding; binding; catalytic activity; iron-sulfur cluster binding; metal cluster binding; oxidoreductase activity
Process: metabolic process; oxidation reduction

References:
PMID 9278503, PMID 9603882, PMID 16738553, PMID 9205837